Relations of Homo sapiens SH3D19 in Comparative Toxicogenomics Database, through Pathway Commons
Gene-to-gene relations here were derived automatically, often by joining two papers through a shared chemical. They need not mean that one gene acts on the other.

SH3D19 has its expression controlled by INS [PMID 28628672]; NOG [PMID 27188386].
SH3D19 has its state changed by ABCC1 [PMID 12018890, 23052202, 26598702]; AQP7 [PMID 11972053, 32406909]; AQP9 [PMID 11972053, 15336539, 16968895, 19100828, 19341753, 23563754 and 3 more]; AS3MT [PMID 28537708, 32406909]; CSF3 [PMID 22940758, 26598702]; CTSL [PMID 23968587, 32406909]; CYP2A6 [PMID 23825647]; GSTO1 [PMID 16930657, 32406909]; PNP [PMID 12928150, 19248796, 32406909]; SLC2A1 [PMID 17064664, 26598702]; SLCO1B1 [PMID 16479312, 32406909].
SH3D19 is affected by 17beta-estradiol [PMID 31614463, 32145629]; 2,3,7,8-tetrachlorodibenzodioxine [PMID 20106945, 21632981, 33387578, 33956508]; 3-isobutyl-1-methyl-7H-xanthine [PMID 28628672]; 4,4'-sulfonyldiphenol [PMID 34186270]; Aflatoxin B2 alpha [PMID 30157460]; Arsenic Trioxide [PMID 26598702]; Bisphenol B [PMID 34186270]; Nicotine [PMID 23825647]; all-trans-retinoic acid [PMID 23724009]; aristolochic acid A [PMID 33212167]; arsenite(3-) [PMID 32406909]; benzo[a]pyrene [PMID 20106945, 21632981, 26238291, 27901495]; benzo[a]pyrene diol epoxide I [PMID 19150397]; benzo[e]pyrene [PMID 30157460]; bisphenol A [PMID 28628672, 34186270]; bisphenol F [PMID 34186270]; carbamazepine [PMID 25979313]; chromium(6+) [PMID 30690063]; copper(II) sulfate [PMID 19549813]; coumestrol [PMID 19167446]; cyclosporin A [PMID 25562108]; dexamethasone [PMID 25047013, 28628672]; diethylstilbestrol [PMID 36621641]; dorsomorphin [PMID 27188386]; doxorubicin [PMID 29803840].
SH3D19 is affected by fulvestrant [PMID 31601247]; indometacin [PMID 28628672]; ketoconazole [PMID 36621641]; leflunomide [PMID 28988120]; methapyrilene [PMID 30157460]; ozone [PMID 35430440]; paracetamol [PMID 21420995]; potassium chromate [PMID 22714537]; quercetin [PMID 21632981]; sunitinib [PMID 31533062]; temozolomide [PMID 31758290]; trichostatin A [PMID 26272509, 27188386]; valproic acid [PMID 23527032, 25979313].
SH3D19 is in a complex with G3BP1.